Organism: Homo sapiens
Source: PhosphoSitePlus regulatory sites

Modified sites with a known effect (3):
- Y749 phosphorylation: FGLSKKIySGDYYRQ | domain PK_Tyr_Ser-Thr | function: enzymatic activity, induced | PMID 8702477
- Y753 phosphorylation: KKIYSGDyYRQGRIA | domain PK_Tyr_Ser-Thr | function: enzymatic activity, induced | PMID 8702477
- Y754 phosphorylation: KIYSGDYyRQGRIAK | domain PK_Tyr_Ser-Thr | function: enzymatic activity, induced | PMID 8702477

Protein: MERTK (MER proto-oncogene, tyrosine kinase)
Protein type: EC 2.7.10.1; KINASE; Kinase, protein; Membrane protein, integral; Oncoprotein; Protein kinase, TK; Protein kinase, tyrosine (receptor)
UniProt: Q12866
